S-allantoin synthase (TTL, UniProt Q9LVM5)

Organism: Arabidopsis thaliana
EC: 3.5.2.17; 4.1.1.97

Function
S-allantoin synthase is a bifunctional enzyme in the peroxisome that catalyzes two subsequent reaction in the urate degradation to ureidoglycolate pathway: the conversion of 5-hydroxyisourate into 5-hydroxy-2-oxo-4-ureido-2,5-dihydro-1H-imidazole-5-carboxylate (OHCU) and the conversion of OHCU into S-allantoin.

Reactions catalysed
5-Hydroxyisourate + Water => 5-hydroxy-2-oxo-4-ureido-2,5-dihydro-1H-imidazole-5-carboxylate + Hydrogen Ion
5-hydroxy-2-oxo-4-ureido-2,5-dihydro-1H-imidazole-5-carboxylate + Hydrogen Ion => Allantoin + Carbon dioxide